Regulator: ILF3 (interleukin enhancer binding factor 3)
Species: Homo sapiens
Database: CollecTRI2
Regulator class: DNA-binding transcription factor
Content: signed links from curated resources and from text mining of abstracts (ExTRI2); counts in brackets are statements of an increase or a decrease

Activated targets (5):
- IL2 (interleukin 2): TRRUST; PMID 18097023
- ACRV1 (acrosomal vesicle protein 1): TRRUST; PMID 17942973
- PLAU (plasminogen activator, urokinase): TRRUST; PMID 22986534
- BIRC5 (baculoviral IAP repeat containing 5): TRRUST, NTNU Curated (2 up, 0 down); PMID 22442257, 22842455
- DDAH1 (dimethylarginine dimethylaminohydrolase 1): ExTRI2; PMID 31536826

Repressed targets (2):
- HLA-DRA (major histocompatibility complex, class II, DR alpha): TRRUST; PMID 10079079, 7651394
- NOS1 (nitric oxide synthase 1): ExTRI2 (0 up, 3 down); PMID 36222883

Targets with no sign in the literature, given a positive sign by the database's default rules (3):
- LRRFIP1 (LRR binding FLII interacting protein 1): ExTRI2; PMID 31806569
- HLA-DRB1 (major histocompatibility complex, class II, DR beta 1): TRRUST; PMID 7651394
- HLA-DQA1 (major histocompatibility complex, class II, DQ alpha 1): TRRUST; PMID 7651394
